Text mining of the figure suggests these Homo sapiens genes: SP2, UFSP2, UFM1, CCND1

Caption: Pathway for estrogen-induced ASC1 ufmylation for ERα transactivation. “DRUG” indicates any small molecule that can act as a therapeutic anti-breast cancer drug by blocking ASC1 ufmylation.
Paper: Ubiquitin-Fold Modifier 1 Acts as a Positive Regulator of Breast Cancer. Hee Min Yoo, et al. Front Endocrinol (Lausanne). 2015;6:36. PMC4367433, F4
Pathway figure: Pathway for estrogen-induced ASC1 ufmylation for ERA transactivation
